[peptide]-(2S)-2-hydroxyglycine peptidyl-amide-lyase (glyoxylate-forming)
KEGG reaction R03874

Equation
[Peptide]-(2S)-2-hydroxyglycine <=> [Peptide]-amide + Glyoxylate

Compounds
- Glyoxylate (C00048, C2H2O3)
- [Peptide]-amide (C02179, C2H5N2OR(C2H2NOR)n)
- [Peptide]-(2S)-2-hydroxyglycine (C03303, C4H7N2O4R(C2H2NOR)n)

Substrate-product pairs
- Glyoxylate / [Peptide]-(2S)-2-hydroxyglycine (RC00153)
- [Peptide]-amide / [Peptide]-(2S)-2-hydroxyglycine (RC00379)

Enzymes
- peptidylamidoglycolate lyase (EC 4.3.2.5)

Orthologs
- peptidylamidoglycolate lyase (PAL, K18200)

Cross-references
- RHEA: 20927

References
- Katopodis AG et al. A novel enzyme from bovine neurointermediate pituitary catalyzes dealkylation of alpha-hydroxyglycine derivatives, thereby functioning sequentially with peptidylglycine alpha-amidating monooxygenase in peptide amidation. Biochemistry 29:6115-20 (1990) PMID:2207061
